MNXR118728: 2'-hydroxypyridoxol hydratase

Reaction: 2'-hydroxypyridoxol + a reduced two electron carrier = pyridoxine + Acceptor + H2O
Not balanced or not checked.
Compounds:
- 2'-hydroxypyridoxol (MNXM147700; metacycM:CPD-15380), C8H11NO4, charge 0, SMILES OCC1=C(CO)C(O)=C(CO)N=C1
- a reduced two electron carrier (MNXM36; metacycM:Donor-H2), H4*, charge 0, SMILES [H][*]([H])([H])[H]
- pyridoxine (MNXM419; chebi:16709), C8H11NO3, charge 0, SMILES CC1=NC=C(CO)C(CO)=C1O
- Acceptor (MNXM8975; keggC:C00028)
- H2O (WATER; mnx:WATER), H2O, charge 0, SMILES [H]O[H]

The same reaction in each source database:
- ModelSEED rxn41415 (2'-hydroxypyridoxol hydratase): Donor-H2 + 2'-hydroxypyridoxine = H2O + Pyridoxol + Acceptor
